[1-hydroxy-2-(trimethylamino)ethyl]phosphonate dioxygenase (glycine-betaine-forming)
Rhea reaction RHEA:63192

Enzyme classification: EC 1.13.11.90, [1-hydroxy-2-(trimethylamino)ethyl]phosphonate dioxygenase (glycine-betaine-forming)
Equation: [(1R)-1-hydroxy-2-(trimethylamino)ethyl]phosphonate + O2 = glycine betaine + phosphate + 2 H(+)
Participants:
- [(1R)-1-hydroxy-2-(trimethylamino)ethyl]phosphonate [[(1R)-1-hydroxy-2-(trimethylamino)ethyl]phosphonate zwitterion]: CHEBI:149626; formula C5H14NO4P, charge 0; SMILES C[N+](C)(C)C[C@H](O)P(=O)([O-])O
- O2 [dioxygen]: CHEBI:15379; formula O2, charge 0; SMILES O=O
- glycine betaine: CHEBI:17750; formula C5H11NO2, charge 0; SMILES C[N+](C)(C)CC(=O)[O-]
- phosphate [hydrogenphosphate]: CHEBI:43474; formula HO4P, charge -2; SMILES O=P([O-])([O-])O
- 2 x H(+) [hydron]: CHEBI:15378; formula H, charge 1; SMILES [H+]
Reaction SMILES (left to right): C[N+](C)(C)C[C@H](O)P(=O)([O-])O.O=O>>C[N+](C)(C)CC(=O)[O-].O=P([O-])([O-])O.[H+].[H+]
Status: approved, chemically balanced.
Cross-references: MetaCyc RXN-21276

Enzymes curated in Swiss-Prot (1 proteins, 1 organisms):
- Leisingera caerulea (Phaeobacter caeruleus): tmpB, [1-hydroxy-2-(trimethylamino)ethyl]phosphonate dioxygenase (glycine-betaine-forming) (A0A4V8H040; physiological direction left-to-right; experimental; PMID:30789718)

Literature: PMID:30789718
